Disease: Uruguay facio-cardio-musculo-skeletal syndrome
KEGG disease H02953
Category: Congenital malformation

Uruguay facio-cardio-musculo-skeletal syndrome (FCMSU) is an X-linked recessive syndrome characterized by pugilistic facies, skeletal deformities, and muscular hypertrophy despite a lack of exercise and cardiac ventricular hypertrophy leading to premature death. It has been suggested that FHL1 splice site mutations may contribute to the complex and severe phenotype.

## Genes
* FHL1 (four and a half LIM domains 1)

## Pathways
* Cytoskeleton in muscle cells (hsa04820)

## Networks
* Cytoskeleton in muscle cells (nt06539)

## Classification
* Human diseases in ICD-11 classification > 20 Developmental anomalies > Multiple developmental anomalies or syndromes > LD2F  Syndromes with multiple structural anomalies, without predominant body system involvement
* Pathway-based classification of diseases > Cellular processes > nt06539  Cytoskeleton in muscle cells

## Cross-references
* ICD-11: LD2F.1Y
* MeSH: C564544
* OMIM: 300280

## References
* Xue Y et al. Exome Sequencing Identified a Splice Site Mutation in FHL1 that Causes Uruguay Syndrome, an X-Linked Disorder With Skeletal Muscle Hypertrophy and Premature  Cardiac Death. Circ Cardiovasc Genet 9:130-5 (2016) doi:10.1161/CIRCGENETICS.115.001193
* Quadrelli R et al. Uruguay facio-cardio-musculo-skeletal syndrome: a novel X-linked recessive disorder.
